9-Deoxy-delta12-PGD2 (Homo sapiens): relations recorded in Recon X
The pairs below are inferred automatically from reactions and complexes. Any citations are for those, not for the pair itself.

9-Deoxy-delta12-PGD2 is produced from prostaglandin D2(1-) [PMID 9755286].
9-Deoxy-delta12-PGD2 is used to produce prostaglandin D2(1-) [PMID 9755286].
9-Deoxy-delta12-PGD2 reacts with glutathionate(1-) [PMID 9755286].